Reaction catalysed:
- N-acetylneuraminate + acetyl-CoA = N-acetyl-4-O-acetylneuraminate + CoA
Rhea reactions: N-acetylneuraminate + acetyl-CoA = N-acetyl-4-O-acetylneuraminate + CoA (RHEA:18305)

This is EC 2.3.1.44, N-acetylneuraminate 4-O-acetyltransferase.
Class: Transferases (EC 2.-.-.-) > Acyltransferases (EC 2.3.-.-) > Transferring groups other than amino-acyl groups (EC 2.3.1.-)
Comments:
- Both free and glycosidically bound N-acetyl- and N-glycolyl-neuraminates can act as O-acetyl acceptors.
